One subsystem of OptFlux repository model iCyh755, a genome-scale metabolic model of an organism that the file does not name: 1 reaction and 1 gene.
The model file names no subsystems; reactions are grouped by the subsystem or pathway that their identifiers have in BiGG, VMH, KEGG or MetaCyc, so a group may be only a fragment of its pathway.

1. arsenite efflux via ATP hydrolysis (periplasm), EC 3.6.3.16
   H2O [cytosol] + ATP [cytosol] + Arsenite [cytosol] → H+ [cytosol] + ADP [cytosol] + Phosphate [cytosol] + Arsenite [periplasm]
   Genes: Cyan8802_2514

Subsystem: arsenate detoxification IV (mycothiol)